MNXR207101: reaction in the MetaNetX namespace

Reaction: beta-D-fructose (MNXM1364098) + dATP (MNXM286) = H(+) (MNXM1) + dADP (MNXM735047) + keto-D-fructose 6-phosphate (MNXM89629)
Mass and charge balanced.

The same reaction in each source database:
- VMH r0358: dATP + D-Fructose => h + dADP + D-Fructose 6-phosphate
